# protein piccolo
KEGG ortholog K16882
Symbol: PCLO

Pathways
* Insulin secretion (map04911)

Diseases
* Pontocerebellar hypoplasia (H00897)

Functional classification
* KEGG Orthology (KO) > Brite Hierarchies > Protein families: genetic information processing > Membrane trafficking
* Membrane trafficking > Exocytosis > Calcium ion-dependent exocytosis > Others

Genes in model organisms
* Homo sapiens (human): PCLO
* Mus musculus (house mouse): Pclo
* Rattus norvegicus (rat): Pclo
* Danio rerio (zebrafish): pcloa

References
* Schoch S and Gundelfinger ED. Molecular organization of the presynaptic active zone. Cell Tissue Res 326:379-91 (2006) doi:10.1007/s00441-006-0244-y
